Kinetic measurements of one enzymatic reaction
Glycine max: 24-methylenesterol C-methyltransferase (EC 2.1.1.143), Q43445. Source: Biosynthesis of phytosterols. Kinetic mechanism for the enzymatic C-methylation of sterols (PMID 12807886).
  - forward direction; rate law Michaelis-Menten; recombinant; pH 7.5, 35 °C; Vmax 1.333e-13 mol/s, Km(24(28)-Methylenelanosterol) 2e-05 M, concentration(24(28)-Methylenelanosterol) 5e-06 to 0.0002 M, concentration(S-Adenosyl-L-methionine) 5e-05 M

Reaction: S-Adenosyl-L-methionine + 24(28)-Methylenelanosterol <-> Unknown + S-Adenosyl-L-homocysteine (SABIO-RK)
MetaNetX Reaction: MNXR131220